Pathway figure: Metabolic endophenotype associated with right ventricular glucose uptake in pulmonary hypertension
Paper: Metabolic endophenotype associated with right ventricular glucose uptake in pulmonary hypertension. Samar Farha, et al. Pulm Circ. 2021 Oct-Dec;11(4):20458940211054325. PMC8649443, F6
Possible Homo sapiens genes, matched automatically to the figure's text: ARG1, ALDH18A1, GLS

Caption: Elevated RV glucose uptake identifies a PH endophenotype with unique alterations in cellular metabolism. Integrative network analysis incorporates non-targeted metabolomics and known physical metabolite-enzyme network data (using databases: Kyoto Encyclopedia of Genes and Genomes (KEGG), Recon3D, and Human Metabolic Reaction 2 (HMR2), see Methods). Glutamate and arginine play a key role in high RV glucose uptake PH phenotype. TCA is important for energy and is also an important source of substrates to synthesize amino acids, proteins, and DNA. It is closely related to the urea cycle and glutamine metabolism. Conversion of glutamine to glutamate is a source of amino acid substrate to enter TCA in proliferative/glycolytic cells. Ornithine produced by ARG2 is another key pathway to provide a steady source of glutamate to enter TCA via α-ketoglutarate (αKG). These changes in metabolism with decreased arginine bioavailability reflect the bioenergetic and biosynthetic demands of highly proliferative cell growth. Targeting these metabolic pathways offer appealing therapeutic options in PH that need to be further evaluated. Red denotes elevated metabolites, green decreased metabolites with p < 0.05. Shaded ellipses mark enzymes in the pathway. GLS: glutaminase; eNOS: endothelial nitric oxide synthetase; ARG2: arginase 2. ALDH18A1.
